bZIP transcription factor complex, ATF4-CEBPD
Organism: Homo sapiens
Complex Portal accession: CPX-6528
Also called: ATF4-CEBPD transcription factor complex
Assembly: Heterodimer

Transcription factor complex which binds to a specific DNA consensus sequence to regulate transcription. The DNA recognition sequence depends on the composition of the bZIP dimer with the complex either binding to the preferred region of one of the partners or to a novel bZIP cognate site. ATF4 acts both as a regulator of normal cellular processes and also coordinates the general retrograde response to stress, acting downstream of the integrated stress response signaling pathways to decrease global translation.

Properties: Dimerization is mediated by the basic leucine-zipper (bZIP) 60-80 amino acid domain, consisting of a highly conserved DNA binding basic region and a more diversified leucine zipper dimerization region. The latter domain adopts an alpha helical structure where leucine, or leucine-like, side chains line up on the same side of the helix and interact with the alpha helix of the leucine zipper of the other family member to enable dimer formation. DNA binding specificity appears to be linked to low-affinity binding sites which guide transcription factors to their cognate target sites.

Gene Ontology: nucleus (GO:0005634); regulation of transcription by RNA polymerase II (GO:0006357); RNA polymerase II transcription regulatory region sequence-specific DNA binding (GO:0000977); DNA-binding transcription factor activity, RNA polymerase II-specific (GO:0000981); RNA polymerase II transcription regulator complex (GO:0090575); integrated stress response signaling (GO:0140467)

Components:
1. ATF4 (Cyclic AMP-dependent transcription factor ATF-4, UniProt P18848), 1 copy
2. CEBPD (CCAAT/enhancer-binding protein delta, UniProt P49716), 1 copy

Evidence: physical interaction evidence used in manual assertion (ECO:0000353); intact:EBI-10890798
References: PMID 20102225, PMID 23661758, PMID 28186491, PMID 28566324